Pharmacologically targetable regulatory checkpoints of the mTOR pathway
mTOR activation is a biomarker and a central pathway to autoimmune disorders, cancer, obesity, and aging. Andras Perl. Ann N Y Acad Sci. ;1346(1):33-44. PMC4480196, F2

Pharmacologically targetable regulatory checkpoints of the mTOR pathway. While rapamycin and rapalogs selectively block mTORC1, ATP-competitive mTOR kinase domain inhibitors abrogate both mTORC1 and mTORC2 activities. Dual inhibitors of the ATP-binding kinase domains of PI3K and mTOR provide the most overwhelming blockade of cell growth and proliferation. A personalized approach to mTOR pathway blockade holds promise to control autoimmune disease, cancer, obesity, and aging.

Automatic matches of the figure's words to Homo sapiens gene names (unchecked): TSC1, TSC2, PTEN, RHEB, HIF1A
